Voltage-dependent L-type calcium channel subunit alpha-1S (gene CACNA1S, UniProt Q13698, HMDBP07498, locus 1q32); also called Calcium channel, L type, alpha-1 polypeptide, isoform 3, skeletal muscle, Voltage-gated calcium channel subunit alpha Cav1.1

Organism: Homo sapiens
Location: Membrane; Multi-pass membrane protein
General function: Involved in ion channel activity
Specific function: Voltage-sensitive calcium channels (VSCC) mediate the entry of calcium ions into excitable cells and are also involved in a variety of calcium-dependent processes, including muscle contraction, hormone or neurotransmitter release, gene expression, cell motility, cell division and cell death. The isoform alpha-1S gives rise to L-type calcium currents. Long-lasting (L-type) calcium channels belong to the 'high-voltage activated' (HVA) group. They are blocked by dihydropyridines (DHP), phenylalkylamines, benzothiazepines, and by omega-agatoxin-IIIA (omega-Aga-IIIA). They are however insensitive to omega-conotoxin- GVIA (omega-CTx-GVIA) and omega-agatoxin-IVA (omega-Aga-IVA). Calcium channels containing the alpha-1S subunit play an important role in excitation-contraction coupling in skeletal muscle
Domains: Ion_trans (PF00520), Ca_chan_IQ (PF08763)

Associated metabolites
Calcium; Verapamil; Isradipine (PMID 16675661); Nimodipine (PMID 16675661, 20334460, 20335610, 19844625, 20661350, 17705883); Nisoldipine (PMID 16675661); Cinnarizine (PMID 3530295, 1281221); O-Desmethylverapamil (D-702) (PMID 19125880); Felodipine (PMID 16675661); Nitrendipine (PMID 16675661); Nifedipine (PMID 16675661); Nilvadipine (PMID 16675661); Ethanol (PMID 12970385)

Gene Ontology
Component: macromolecular complex; voltage-gated calcium channel complex; calcium channel complex; cation channel complex; ion channel complex; integral to membrane; intrinsic to membrane; cell part; membrane part; protein complex; membrane
Function: cation channel activity; voltage-gated calcium channel activity; calcium channel activity; transporter activity; ion channel activity; ion transmembrane transporter activity; substrate-specific transmembrane transporter activity; transmembrane transporter activity
Process: transmembrane transport; transport; di-, tri-valent inorganic cation transport; divalent metal ion transport; calcium ion transport; cation transport; ion transport; establishment of localization

References
PMID 15489334, PMID 16710414, PMID 7713519, PMID 8838325, PMID 7916735, PMID 8004673, PMID 7987325, PMID 9199552, PMID 18162704, PMID 17418573, PMID 19118277